One subsystem of iRC1080, a genome-scale metabolic model of Chlamydomonas reinhardtii: 7 reactions and 46 genes.

reaction | equation | compartment | EC | gene rule | PMID
ATP synthase  mitochondrial | ADP [mitochondria] + 3 H+ [cytosol] + Phosphate [mitochondria] -> ATP [mitochondria] + H2O [mitochondria] + 2 H+ [mitochondria] | several | 3.6.3.14 | CRv4_Au5_s17_g7007_t1 and CRv4_Au5_s15_g5776_t1 and CRv4_Au5_s18_g7924_t1 and CRv4_Au5_s16_g6652_t1 and CRv4_Au5_s1_g1345_t1 and CRv4_Au5_s17_g7569_t1 and CRv4_Au5_s10_g65_t1 and CRv4_Au5_s1_g1960_t1 and (CRv4_Au5_s2_g9136_t1 or CRv4_Au5_s10_g33_t1) and (CRv4_Au5_s17_g7684_t1 or CRv4_Au5_s17_g7685_t1) | -
Inorganic diphosphatase | H2O + Diphosphate -> 2 Phosphate | chloroplast | 3.6.1.1 | CRv4_Au5_s10_g135_t1 or CRv4_Au5_s2_g9250_t1 or CRv4_Au5_s2_g9408_t1 | -
Inorganic pyrophosphatase | H2O + Diphosphate -> 2 Phosphate | mitochondria | 3.6.1.1 | CRv4_Au5_s10_g135_t1 or CRv4_Au5_s2_g9250_t1 or CRv4_Au5_s2_g9408_t1 | -
NADH:ubiquinone oxidoreductase Complex I | H+ + Nicotinamide adenine dinucleotide - reduced + Ubiquinone-8 -> Nicotinamide adenine dinucleotide + Ubiquinol-8 | mitochondria | - | CRv4_Au5_s33_g11431_t1 or CRv4_Au5_s5_g11988_t1 or (CRv4_Au5_s12_g2920_t1 and CRv4_Au5_s2_g9603_t1 and CRv4_Au5_s22_g9803_t1 and CRv4_Au5_s6_g12740_t1 and CRv4_Au5_s8_g15041_t1 and CRv4_Au5_s10_g647_t1 and CRv4_Au5_s10_g104_t1 and CRv4_Au5_s12_g3008_t1 and CRv4_Au5_s7_g13986_t1 and CRv4_Au5_s7_g14116_t1 and CRv4_Au5_s10_g337_t1 and CRv4_Au5_s13_g4441_t1 and CRv4_Au5_s12_g4170_t1 and CRv4_Au5_s16_g6352_t1 and CRv4_Au5_s13_g5015_t1 and CRv4_Au5_s12_g3782_t1 and CRv4_Au5_s1_g2188_t1 and CRv4_Au5_s12_g3297_t1 and (CRv4_Au5_s6_g13274_t1 or CRv4_Au5_s9_g15788_t1)) | -
Cytochrome c peroxidase  mitochondrial | 2 Ferrocytochrome c C42H53FeN8O6S2 + Hydrogen peroxide -> 2 Ferricytochrome c C42H52FeN8O6S2 + 2 H2O | mitochondria | - | (CRv4_Au5_s2_g9589_t1 and CRv4_Au5_s12_g3518_t1) or (CRv4_Au5_s2_g9589_t1 and CRv4_Au5_s15_g5828_t1) | -
Ubiquinol-cytochrome c oxidoreductase Complex III | 2 Ferricytochrome c C42H52FeN8O6S2 [mitochondria] + 2 H+ [mitochondria] + Ubiquinol-8 [mitochondria] -> 2 Ferrocytochrome c C42H53FeN8O6S2 [mitochondria] + 4 H+ [cytosol] + Ubiquinone-8 [mitochondria] | several | - | (CRv4_Au5_s1_g2006_t1 and CRv4_Au5_s6_g12650_t1 and CRv4_Au5_s12_g3518_t1) or (CRv4_Au5_s1_g2006_t1 and CRv4_Au5_s6_g12650_t1 and CRv4_Au5_s15_g5828_t1) | -
Cytochrome c oxidase Complex IV | 4 Ferrocytochrome c C42H53FeN8O6S2 [mitochondria] + 8 H+ [mitochondria] + O2 [mitochondria] -> 4 Ferricytochrome c C42H52FeN8O6S2 [mitochondria] + 2 H2O [mitochondria] + 4 H+ [cytosol] | several | - | (CRv4_Au5_s3_g10243_t1 and CRv4_Au5_s1_g1958_t1 and CRv4_Au5_s4_g11710_t1 and CRv4_Au5_s6_g13482_t1 and CRv4_Au5_s12_g3518_t1) or (CRv4_Au5_s3_g10243_t1 and CRv4_Au5_s1_g1958_t1 and CRv4_Au5_s4_g11710_t1 and CRv4_Au5_s6_g13482_t1 and CRv4_Au5_s15_g5828_t1) | -

Genes: CRv4_Au5_s17_g7007_t1, CRv4_Au5_s15_g5776_t1, CRv4_Au5_s18_g7924_t1, CRv4_Au5_s16_g6652_t1, CRv4_Au5_s1_g1345_t1, CRv4_Au5_s17_g7569_t1, CRv4_Au5_s10_g65_t1, CRv4_Au5_s1_g1960_t1, CRv4_Au5_s2_g9136_t1, CRv4_Au5_s10_g33_t1, CRv4_Au5_s17_g7684_t1, CRv4_Au5_s17_g7685_t1, CRv4_Au5_s2_g9589_t1, CRv4_Au5_s12_g3518_t1, CRv4_Au5_s15_g5828_t1, CRv4_Au5_s3_g10243_t1, CRv4_Au5_s1_g1958_t1, CRv4_Au5_s4_g11710_t1, CRv4_Au5_s6_g13482_t1, CRv4_Au5_s1_g2006_t1, CRv4_Au5_s6_g12650_t1, CRv4_Au5_s10_g135_t1, CRv4_Au5_s2_g9250_t1, CRv4_Au5_s2_g9408_t1, CRv4_Au5_s33_g11431_t1, CRv4_Au5_s5_g11988_t1, CRv4_Au5_s12_g2920_t1, CRv4_Au5_s2_g9603_t1, CRv4_Au5_s22_g9803_t1, CRv4_Au5_s6_g12740_t1, CRv4_Au5_s8_g15041_t1, CRv4_Au5_s10_g647_t1, CRv4_Au5_s10_g104_t1, CRv4_Au5_s12_g3008_t1, CRv4_Au5_s7_g13986_t1, CRv4_Au5_s7_g14116_t1, CRv4_Au5_s10_g337_t1, CRv4_Au5_s13_g4441_t1, CRv4_Au5_s12_g4170_t1, CRv4_Au5_s16_g6352_t1, CRv4_Au5_s13_g5015_t1, CRv4_Au5_s12_g3782_t1, CRv4_Au5_s1_g2188_t1, CRv4_Au5_s12_g3297_t1, CRv4_Au5_s6_g13274_t1, CRv4_Au5_s9_g15788_t1

Subsystem: Oxidative phosphorylation